PI3K/AKT-dominated signaling pathway regulates RUNX2 in PCa
RUNX2 as a promising therapeutic target for malignant tumors. Weizhu Zhao, et al. Cancer Manag Res. 2021;13:2539-2548. PMC7981165, F2

Text mining of the figure suggests these Homo sapiens genes: PTEN, FOXO1, AR
